Kinetic measurements of one enzymatic reaction
Comamonas testosteroni: 3alpha-hydroxysteroid dehydrogenase (B-specific) (EC 1.1.1.50).
  - forward direction; pH 8.9; Km(3alpha,7alpha,12alpha-Trihydroxy-5beta-cholanate) 3.01e-05 M, Vmax 0.00017 mol s^-1 g^-1, concentration(NAD+) 0.0002 M
Pseudomonas sp.: 3alpha-hydroxysteroid dehydrogenase (B-specific) (EC 1.1.1.50).
  - forward direction; pH 8.9; Km(3alpha,7alpha,12alpha-Trihydroxy-5beta-cholanate) 2.5e-05 M, Vmax 0.0001433 mol s^-1 g^-1, concentration(NAD+) 0.0002 M

Reaction: NAD+ + 3alpha,7alpha,12alpha-Trihydroxy-5beta-cholanate <-> NADH + H+ + 3-Oxocholic acid (SABIO-RK)